trans-dec-2-enoyl-CoA(4-) (Homo sapiens): relations recorded in Recon X
Pathway Commons derived these pairs by rule from the database's reactions. Any PMIDs belong to those reactions, and may not test the pair.

trans-dec-2-enoyl-CoA(4-) is produced from (S)-3-hydroxydecanoyl-CoA [PMID 8012501, 8188243]; coenzyme Q10 [PMID 1774065, 3597357, 6240978, 7876265, 17603022]; decanoyl-CoA(4-) [PMID 1774065, 3597357, 6240978, 7876265, 12654921, 17603022]; trans-dec-3-enoyl-CoA [PMID 7775433, 11356164].
trans-dec-2-enoyl-CoA(4-) is used to produce (S)-3-hydroxydecanoyl-CoA [PMID 8012501, 8188243]; acetyl-CoA(4-) [PMID 20195903, 20490924]; decanoyl-CoA(4-) [PMID 12654921]; octanoyl-CoA(4-) [PMID 20195903, 20490924]; trans-dec-3-enoyl-CoA [PMID 7775433, 11356164].
trans-dec-2-enoyl-CoA(4-) reacts with coenzyme A(4-) [PMID 20195903, 20490924].